ROS Detoxification in Homo sapiens
Subsystem of iAB_RBC_283, a genome-scale metabolic model of Homo sapiens. It holds 1 reaction and 1 gene.

1. Catalase (CAT), EC 1.11.1.21, 1.11.1.6
   2 Hydrogen peroxide → 2 H2O + O2  (cytosol)
   Genes: CAT [Cat_AT1]